Organism: Shewanella amazonensis SB2B
Source: RegPrecise 3
Regulator type: RNA regulatory element
Size: 6 genes in 1 operons
Method: comparative genomics reconstruction; positions are relative to the first gene's start codon

Regulated operons:
Operon trpE-trpG-trpD-trpC-trpB-trpA
  Element: ACTGGTGGTGGCACT... at -149 (score 35)
  trpE (Sama_2129): Anthranilate synthase, aminase component (EC 4.1.3.27) # TrpAa
  trpG (Sama_2130): Anthranilate synthase, amidotransferase component (EC 4.1.3.27) # TrpAb
  trpD (Sama_2131): Anthranilate phosphoribosyltransferase (EC 2.4.2.18)
  trpC (Sama_2132): Indole-3-glycerol phosphate synthase (EC 4.1.1.48) / Phosphoribosylanthranilate isomerase (EC 5.3.1.24)
  trpB (Sama_2133): Tryptophan synthase beta chain (EC 4.2.1.20)
  trpA (Sama_2134): Tryptophan synthase alpha chain (EC 4.2.1.20)

Regulon: Trp_leader regulon
Biological process: Tryptophan biosynthesis
Regulator family: RF00513
Regulog: Trp_leader - Shewanellaceae
